Pathway figure: Metabolome analysis reveals a diversity of cancer tissues in advanced epithelial ovarian cancer
Paper: Metabolome analysis reveals a diversity of cancer tissues in advanced epithelial ovarian cancer. Kosuke Yoshida, et al. Cancer Cell Int. 2021;21:314. PMC8207638, F3

Caption: Metabolomic profiles related to glycolysis and the pentose phosphate pathway. A Changes in the glucose-6-phosphate (G6P)/ribose-5-phosphate (R5P) ratio between primary cancer (PC) and omental metastatic cancer (OMC). B Metabolite changes related to glycolysis and the PPP. Changes in the concentration of each metabolite in OMC are shown relative to the corresponding PC. C Changes in the lactate/pyruvate ratio between PC and OMC. Error bars represent standard errors of the mean. F6P, fructose 6-phosphate; F1,6P, fructose 1,6-bisphosphate; GAP, glyceraldehyde-3-phosphate; Ru5P, ribulose 5-phosphate; X5P, D-xylulose 5-phosphate; S7P, sedoheptulose 7-phosphate; E4P, erythrose 4-phosphate
